# Dopamine signalling
Organism: Mus musculus
Source: CellChatDB v2

Ligand -> receptor pairs (+ joins subunits):
- Ddc+Slc18a1 -> Drd1 (non-protein signaling; PMID 33750903, 35679960, 15521361)
- Ddc+Slc18a2 -> Drd1 (non-protein signaling; PMID 33750903, 35679960, 15521361)
- Ddc+Slc6a3 -> Drd1 (non-protein signaling; PMID 33750903, 35679960, 15521361)
- Ddc+Slc18a1 -> Drd2 (non-protein signaling; PMID 33750903, 35679960, 15521361)
- Ddc+Slc18a2 -> Drd2 (non-protein signaling; PMID 33750903, 35679960, 15521361)
- Ddc+Slc6a3 -> Drd2 (non-protein signaling; PMID 33750903, 35679960, 15521361)
- Ddc+Slc18a1 -> Drd3 (non-protein signaling; PMID 33750903, 35679960, 15521361)
- Ddc+Slc18a2 -> Drd3 (non-protein signaling; PMID 33750903, 35679960, 15521361)
- Ddc+Slc6a3 -> Drd3 (non-protein signaling; PMID 33750903, 35679960, 15521361)
- Ddc+Slc18a1 -> Drd4 (non-protein signaling; PMID 33750903, 35679960, 15521361)
- Ddc+Slc18a2 -> Drd4 (non-protein signaling; PMID 33750903, 35679960, 15521361)
- Ddc+Slc6a3 -> Drd4 (non-protein signaling; PMID 33750903, 35679960, 15521361)
- Ddc+Slc18a1 -> Drd5 (non-protein signaling; PMID 33750903, 35679960, 15521361)
- Ddc+Slc18a2 -> Drd5 (non-protein signaling; PMID 33750903, 35679960, 15521361)
- Ddc+Slc6a3 -> Drd5 (non-protein signaling; PMID 33750903, 35679960, 15521361)

Ligand-side genes: Ddc (Aromatic-L-amino-acid decarboxylase); Slc18a1 (Chromaffin granule amine transporter); Slc18a2 (Synaptic vesicular amine transporter); Slc6a3 (Sodium-dependent dopamine transporter)
Receptor genes: Drd1 (Dopamine receptor D1); Drd2 (Dopamine receptor D2); Drd3 (Dopamine receptor D3); Drd4 (Dopamine receptor D4); Drd5 (Dopamine receptor D5)